sterigmatocystin 8-O-methyltransferase
Rhea reaction RHEA:15561

Enzyme classification: EC 2.1.1.110, sterigmatocystin 8-O-methyltransferase
Equation: sterigmatocystin + S-adenosyl-L-methionine = 8-O-methylsterigmatocystin + S-adenosyl-L-homocysteine + H(+)
Participants:
- sterigmatocystin: CHEBI:18227; formula C18H12O6, charge 0; SMILES COc1cc2c(c3oc4cccc(O)c4c(=O)c13)[C@@H]1C=CO[C@@H]1O2
- S-adenosyl-L-methionine [S-adenosyl-L-methionine zwitterion]: CHEBI:59789; formula C15H23N6O5S, charge 1; SMILES C[S+](CC[C@H]([NH3+])C(=O)[O-])C[C@H]1O[C@@H](n2cnc3c(N)ncnc32)[C@H](O)[C@@H]1O
- 8-O-methylsterigmatocystin: CHEBI:18171; formula C19H14O6, charge 0; SMILES COc1cccc2oc3c4c(cc(OC)c3c(=O)c12)O[C@H]1OC=C[C@@H]41
- S-adenosyl-L-homocysteine [S-adenosyl-L-homocysteine zwitterion]: CHEBI:57856; formula C14H20N6O5S, charge 0; SMILES Nc1ncnc2c1ncn2[C@@H]1O[C@H](CSCC[C@H]([NH3+])C(=O)[O-])[C@@H](O)[C@H]1O
- H(+) [hydron]: CHEBI:15378; formula H, charge 1; SMILES [H+]
Reaction SMILES (left to right): [H][C@]12OC=C[C@@]1([H])C1=C(C=C(OC)C3=C1OC1=C(C3=O)C(O)=CC=C1)O2.C[S+](CC[C@H]([NH3+])C(=O)[O-])C[C@H]1O[C@@H](N2C=NC3=C2N=CN=C3N)[C@H](O)[C@@H]1O>>[H][C@]12OC=C[C@@]1([H])C1=C(C=C(OC)C3=C1OC1=C(C3=O)C(OC)=CC=C1)O2.NC1=NC=NC2=C1N=CN2[C@@H]1O[C@H](CSCC[C@H]([NH3+])C(=O)[O-])[C@@H](O)[C@H]1O.[H+]
Status: approved, chemically balanced.
Gene Ontology function: GO:0047146 sterigmatocystin 7-O-methyltransferase activity
Cross-references: MetaCyc 2.1.1.110-RXN; KEGG R03111

Enzymes curated in Swiss-Prot (2 proteins, 2 organisms):
- Aspergillus parasiticus (strain ATCC 56775 / NRRL 5862 / SRRC 143 / SU-1): aflP, Sterigmatocystin 8-O-methyltransferase (Q12120; physiological direction left-to-right; experimental; PMID:8434913)
- Aspergillus flavus (strain ATCC 200026 / FGSC A1120 / IAM 13836 / NRRL 3357 / JCM 12722 / SRRC 167): omtA, Sterigmatocystin 8-O-methyltransferase (P55790)

Literature: PMID:2802602, PMID:3111363
